Organism: Haloquadratum walsbyi (strain DSM 16790 / HBSQ001)

Member: 2-succinyl-5-enolpyruvyl-6-hydroxy-3-cyclohexene-1-carboxylate synthase, gene menD (HQ_1873A), UniProt Q18J11, EC 2.2.1.9
  isochorismate + 2-oxoglutarate + H(+) = 5-enolpyruvoyl-6-hydroxy-2-succinyl-cyclohex-3-ene-1-carboxylate + CO2 [RHEA:25593]
  Cofactors: Mg(2+), Mn(2+), thiamine diphosphate
  Evidence for the pathway: by sequence model

Pathway: menaquinone biosynthesis (quinol/quinone metabolism) in Haloquadratum walsbyi (strain DSM 16790 / HBSQ001).
